Richards2016 - Genome-scale metabolic reconstruction of Methanococcus maripaludis (iMR539) (BioModels BIOMD0000001099): tRNA Aminoacylation
Organism: Methanococcus maripaludis
1 reaction and 1 gene.

1. L-Glutamate:tRNA(Glu) ligase (AMP-forming) (rxn06937[c0]), EC 6.1.1.17, 6.1.1.24
   H+ + ATP + L-Glutamate + tRNA-Glu => PPi + AMP + L-Glutamyl-tRNA-Glu  (cytosol)
   Genes: MMP1011